MNXR204943: reaction in the MetaNetX namespace

Reaction: 2-Keto-L-gluconate + NADPH = D-gluconate + NADP(+)
Mass and charge balanced.

The same reaction in each source database:
- VMH GLCNOXy: Nicotinamide adenine dinucleotide phosphate + D-gluconate => Nicotinamide adenine dinucleotide phosphate - reduced + h + 2-Dehydro-D-gluconate
